Glycogen biosynthesis in Escherichia coli O127:H6 (strain E2348/69 / EPEC)

Class: Glycan biosynthesis

Member: Glycogen synthase, gene glgA (E2348C_3675), UniProt B7UKD4, EC 2.4.1.21
  [(1->4)-alpha-D-glucosyl](n) + ADP-alpha-D-glucose = [(1->4)-alpha-D-glucosyl](n+1) + ADP + H(+) [RHEA:18189]
  Evidence for the pathway: by sequence model
Member: Glucose-1-phosphate adenylyltransferase, gene glgC (E2348C_3676), UniProt B7UKY7, EC 2.7.7.27
  alpha-D-glucose 1-phosphate + ATP + H(+) = ADP-alpha-D-glucose + diphosphate [RHEA:12120]
  Regulation: Allosterically activated by fructose-1,6-bisphosphate (F16BP) and inhibited by AMP.
  Function: Involved in the biosynthesis of ADP-glucose, a building block required for the elongation reactions to produce glycogen. Catalyzes the reaction between ATP and alpha-D-glucose 1-phosphate (G1P) to produce pyrophosphate and ADP-Glc.
  Evidence for the pathway: by sequence model
